Drug group: Amobarbital
KEGG drug group DG00916

Class
* Neuropsychiatric agent
* DG01837  Barbiturate sedative-hypnotics
* DG01567  GABA-A receptor agonist
* Metabolizing enzyme inducer
* DG02853  CYP3A/CYP3A4 inducer

Members
* D00555  Amobarbital (JP18/INN)
* D02252  Amobarbital sodium (JAN/USP)

Comment
* ATC code: N05CA02
